Candidate Homo sapiens genes, from OCR of the figure and alias matching: ARF4, EBP, E2F1

Caption: Co-expression network and candidate eQTLs associated with lignin and cellulose structural genes of pear. a Genes in the lignin biosynthesis pathway in pear, adapted from Humphreys and Chapple (2002) []. b Genes in the cellulose biosynthesis pathway in pear, adapted from Balaji et al. (2017) []. Black arrows and blue shadows indicate key reaction steps. Genes in orange indicate enzymes in the pathways. Round boxes next to the enzymes contain the numbers of core pathway genes. c Co-expression network of the lignin and cellulose biosynthesis. The outer ring of the network represents structural genes implicated in lignin and cellulose synthesis (circles), while inside are TFs (rhombus). Nodes are labeled with gene names colored based on the edge number. TFs and pathway genes are connected via undirected edges. Internal connections among TFs and among pathway genes were not shown for clarity. Detailed IDs, names, and connection information for all genes in the network can be found in Additional files and . d Combined Manhattan plots of eQTLs of genes associated with lignin and cellulose biosynthesis. The red horizontal line depicts the significance threshold (P = 1.99 × 10−12). All significant SNP signals in local and distant eQTLs were combined. Genes in black indicate those located in local eQTLs, while genes in red indicate those located in distant eQTLs. A full list of gene names is provided in Additional file . e Circle Manhattan plot for chromosome 6 from the eQTL results of Pbr4CL4, PbrLAC4, PbrLAC5, PbrCESA4a, PbrCESA7a, PbrCESA8b, and PbrMYB169. The plot was constructed using the “CMplot” package in R software. The red circular dotted line depicts the significance threshold (P = 1.99 × 10−12). The signal points highlighted in red indicated the locus of PbrNSC
Paper: A systems genetics approach reveals PbrNSC as a regulator of lignin and cellulose biosynthesis in stone cells of pear fruit. Runze Wang, et al. Genome Biol. 2021;22:313. PMC8590786, F3
Pathway figure: Systems genetics approach reveals PbrNSC as a regulator of lignin and cellulose biosynthesis in stone cells of pear fruit
